Pathway figure: Up-regulation of the type I IFN canonical pathway by IFNB treatment
Paper: The Effect of Inhaled IFN-β on Worsening of Asthma Symptoms Caused by Viral Infections. A Randomized Trial. Ratko Djukanović, et al. Am J Respir Crit Care Med. 2014 Jul 15;190(2):145-154. PMC4226052, F6
Automatic matches of the figure's words to Homo sapiens gene names (unchecked): TYK2, JAK1, STAT2, STAT1, IRF9, IFIT1, PSMB8, IFIT3

Caption: Up-regulation of the type I IFN canonical pathway by IFN-β treatment. Analysis of circulating blood cell microarray data using Ingenuity Pathway Analysis software (Ingenuity Systems [www.ingenuity.com], Mountain View, CA) showed a significant up-regulation of elements (red) of the IFN-β signaling pathway at both Day 4 and Day 7 after correction for multiple testing using a Benjamini-Hochberg procedure. Data are from patients in the British Thoracic Society Step 4-5 modified intention-to-treat population.
